# Deleted entry
EC 2.4.99.11
Class: Transferases > Glycosyltransferases > Transferring other glycosyl groups

## Comment
Deleted entry: lactosylceramide alpha-2,6-N-sialyltransferase. Now included with EC 2.4.3.1, beta-galactoside alpha-(2,6)-sialyltransferase

## History
EC 2.4.99.11 created 1992, deleted 2017
